coumaran
Homo sapiens, Comparative Toxicogenomics Database, MeSH C043168

Coumaran results in decreased activity of protein:
- CYP1A2 (PMID 15916432)
